TAOK1 (Homo sapiens): relations recorded in Comparative Toxicogenomics Database
This database curates links between chemicals and genes. Its gene-to-gene pairs are inferred by rule, often only because both genes are linked to the same chemical, so the cited papers may not show a direct effect.

TAOK1 has its expression controlled by INS [PMID 28628672]; NOG [PMID 27188386].
TAOK1 has its state changed by AQP7 [PMID 11972053, 32406909]; AQP9 [PMID 11972053, 19341753, 32406909]; AS3MT [PMID 28537708, 32406909]; CTSL [PMID 23968587, 32406909]; GSTO1 [PMID 16930657, 32406909]; PNP [PMID 12928150, 19248796, 32406909]; SLCO1B1 [PMID 16479312, 32406909].
TAOK1 is affected by 17beta-estradiol [PMID 23019147]; 2,3,7,8-tetrachlorodibenzodioxine [PMID 19770486, 23152189]; 3-isobutyl-1-methyl-7H-xanthine [PMID 28628672]; 4,4'-sulfonyldiphenol [PMID 28628672]; Aflatoxin B2 alpha [PMID 30157460]; Copper [PMID 30911355]; Delta(9)-tetrahydrocannabinol [PMID 16597638]; FR900359 [PMID 37730182]; Lactic Acid [PMID 30851411]; Nicotine [PMID 16949557]; Nor-9-carboxy-delta9-THC [PMID 30521419]; aflatoxin B1 [PMID 30157460]; aristolochic acid A [PMID 33212167]; arsenite(3-) [PMID 32406909]; benzo[a]pyrene [PMID 30157460]; benzo[a]pyrene diol epoxide I [PMID 19150397]; benzo[e]pyrene [PMID 30157460]; butanal [PMID 26079696]; cadmium dichloride [PMID 24982889, 25596134]; caffeine [PMID 35688186]; chelator [PMID 30911355]; chloroacetaldehyde [PMID 25596134]; cidofovir anhydrous [PMID 25596134]; cisplatin [PMID 25596134]; clodronic acid [PMID 25596134].
TAOK1 is affected by copper(II) sulfate [PMID 19549813]; coumarin [PMID 35688186]; coumestrol [PMID 19167446]; crocidolite asbestos [PMID 29523930]; cyclosporin A [PMID 19770486, 25562108]; dexamethasone [PMID 28628672]; dorsomorphin [PMID 27188386]; indometacin [PMID 28628672]; ivermectin [PMID 32959892]; methapyrilene [PMID 30157460]; methylmercury chloride [PMID 28001369]; phenylmercury acetate [PMID 26272509, 27188386]; sodium arsenite [PMID 30528433]; thapsigargin [PMID 29453283]; thimerosal [PMID 27188386]; trichostatin A [PMID 24935251, 26272509, 27188386]; urethane [PMID 28818685]; valproic acid [PMID 23179753, 28001369, 29427782]; vorinostat [PMID 27188386].
TAOK1 is in a complex with G3BP1.